Caption: a γc/JAK3 signalling pathway (adapted from Gaspar et al. []). b T cell receptor with CD3 signalling complex
Paper: Educational paper. Mirjam van der Burg, et al. Eur J Pediatr. 2011 May;170(5):561-571. PMC3078321, F4
Pathway figure: a Gc/JAK3 signalling pathway (adapted from Gaspar et al
